Organism: Saccharomyces cerevisiae S288C
Location: Membrane; Multi-pass membrane protein
General function: Involved in transmembrane transporter activity
Specific function: High-affinity uptake of maltose and maltotriose. Also transports turanose but not alpha-methylglucoside, melezitose or trehalose

Metabolites:
Maltose; hydron

Gene Ontology:
Component: cell part; membrane; membrane part; intrinsic to membrane; integral to membrane
Function: transmembrane transporter activity; substrate-specific transmembrane transporter activity; transporter activity
Process: transmembrane transport; establishment of localization; transport

References:
PMID 16088872, PMID 7483839, PMID 7813418, PMID 17322287, PMID 12210897, PMID 16847258

Protein: Maltose permease MAL31 (MAL31, YBR298C, UniProt P38156); also called Maltose transport protein MAL31